Components of the Hippo/YAP pathway
The role of Hippo/yes‐associated protein signalling in vascular remodelling associated with cardiovascular disease. Jinlong He, et al. Br J Pharmacol. 2018 Apr;175(8):1354-1361. PMC5866970, F1

Components of the Hippo/YAP pathway. When the Hippo pathway is activated, YAP/TAZ is phosphorylated by LATS1/2 on serine residues, which leads to its cytoplasmic retention, degradation and nuclear exclusion. Inactivation of YAP/TAZ affects the activity of transcription factors that control proliferation, apoptosis, and differentiation.

Text mining of the figure suggests these Homo sapiens genes: MST1, LATS1, LATS2
